Reaction: ATP + Serine <-> Diphosphate + Serinyl-AMP (SABIO-RK)

Agrobacterium tumefaciens: Amino acid--[acyl-carrier-protein] ligase (EC 6.2.1.n2), Atu2573 (Q7CWR3). Source: Homologs of aminoacyl-tRNA synthetases acylate carrier proteins and provide a link between ribosomal and nonribosomal peptide synthesis (PMID 20663952).
  Serine + ATP => Serinyl-AMP + Diphosphate; recombinant; pH 7.5, 30 °C; concentration(ATP) 0.004 M, Km(Serine) 0.0056 ± 0.001 M, kcat 1.15 ± 0.05 s^-1, kcat/Km(Serine) 234 ± 51 M^-1 s^-1, concentration(Diphosphate) 0.001 M